Wierschem2004 - Electrical bursting activity in Pancreatic Islets (BioModels BIOMD0000000682)

Organism: Homo sapiens
Publication: PMID 15178199
Annotated as: GO:0098900

This a model from the article:
Complex bursting in pancreatic islets: a potential glycolytic mechanism.
Wierschem K, Bertram R. J Theor Biol 2004 Jun 21;228(4):513-21 15178199 ,
Abstract:
The electrical activity of insulin-secreting pancreatic islets of Langerhans is characterized by bursts of action potentials. Most often this bursting is periodic, but in some cases it is modulated by an underlying slower rhythm. We suggest that the modulatory rhythm for this complex bursting pattern is due to oscillations in glycolysis, while the bursting itself is generated by some other slow process. To demonstrate this hypothesis, we couple a minimal model of glycolytic oscillations to a minimal model for activity-dependent bursting in islets. We show that the combined model can reproduce several complex bursting patterns from mouse islets published in the literature, and we illustrate how these complex oscillations are produced through the use of a fast/slow analysis.
This model was taken from the CellML repository and automatically converted to SBML.
The original model was: Wierschem K, Bertram R. () - version=1.0
The original CellML model was created by:
Ethan Choi
The University of Auckland

Compartments: Pancreatic Islet Cell (size 1) BTO:0000991

Rules and equations
- I_KATP = (V_membrane - V_K) * g_KATP_ / ATP
- n_infinity = 1 / (1 + exp((v_n - V_membrane) / s_n))
- omega = 1 / (1 + k_D / c)
- phi = ATP * (1 + k * ADP)^2
- I_K = g_K_ * n * (V_membrane - V_K)
- I_KCa = g_KCa_ * omega * (V_membrane - V_K)
- m_infinity = 1 / (1 + exp((v_m - V_membrane) / s_m))
- I_Ca = g_Ca_ * m_infinity * (V_membrane - V_Ca)
- J_mem = (-f) * (alpha * I_Ca + k_c * c)
- d(ADP)/dt = (phi - eta * ADP) / (1000 * tau_c)
- d(ATP)/dt = (v - phi) / (1000 * tau_c)
- d(V_membrane)/dt = (-(I_Ca + I_K + I_KCa + I_KATP)) / C_m
- d(n)/dt = (n_infinity - n) / tau_n
- d(c)/dt = J_mem

Parameters
tau_c = 1200; eta = 185; v = 10; k = 20; ADP = 0.085817; ATP = 2.1047; C_m = 5300; V_membrane (V) = -67.018; g_Ca_ = 1200; V_Ca = 25; v_m = -20; s_m = 12
g_K_ = 3000; V_K = -75; g_KCa_ = 300; k_D = 0.3; g_KATP_ = 350; tau_n = 16; v_n = -16; s_n = 5.6; n = 0.00011; c = 0.15666; f = 0.001; alpha = 2.25e-06
k_c = 0.1